MNXR104057: RN0032

Reaction: Dibenzo[a,l]pyrene-11,12-diol + O2 + NADPH = Dibenzo[a,l]pyrene-11,12-diol-13,14-epoxide + NADP(+) + H2O
Not balanced or not checked.

The same reaction in each source database:
- BiGG RN0032C (RN0032): H+ + H2O H2O + Nicotinamide adenine dinucleotide phosphate + Dibenzo[a,l]pyrene-11,12-diol-13,14-epoxide = Nicotinamide adenine dinucleotide phosphate - reduced + O2 O2 + Dibenzo[a,l]pyrene-11,12-diol
- BiGG RN0032R (RN0032): H2O H2O + H+ + Nicotinamide adenine dinucleotide phosphate + Dibenzo[a,l]pyrene-11,12-diol-13,14-epoxide = Nicotinamide adenine dinucleotide phosphate - reduced + O2 O2 + Dibenzo[a,l]pyrene-11,12-diol
